2-oxoadipate + acetyl-CoA + H2O = (R)-dihomocitrate + CoA + H(+)
Rhea reaction RHEA:44924

Left side:
- 2-oxoadipate [2-oxoadipate(2−)]: CHEBI:57499; formula C6H6O5, charge -2; SMILES O=C([O-])CCCC(=O)C(=O)[O-]
- acetyl-CoA [acetyl-CoA(4−)]: CHEBI:57288; formula C23H34N7O17P3S, charge -4; SMILES CC(=O)SCCNC(=O)CCNC(=O)[C@H](O)C(C)(C)COP(=O)([O-])OP(=O)([O-])OC[C@H]1O[C@@H](n2cnc3c(N)ncnc32)[C@H](O)[C@@H]1OP(=O)([O-])[O-]
- H2O [water]: CHEBI:15377; formula H2O, charge 0; SMILES O
Right side:
- (R)-dihomocitrate [(2R)-dihomocitrate(3−)]: CHEBI:72697; formula C8H9O7, charge -3; SMILES O=C([O-])CCC[C@@](O)(CC(=O)[O-])C(=O)[O-]
- CoA [coenzyme A(4−)]: CHEBI:57287; formula C21H32N7O16P3S, charge -4; SMILES CC(C)(COP(=O)([O-])OP(=O)([O-])OC[C@H]1O[C@@H](n2cnc3c(N)ncnc32)[C@H](O)[C@@H]1OP(=O)([O-])[O-])[C@@H](O)C(=O)NCCC(=O)NCCS
- H(+) [hydron]: CHEBI:15378; formula H, charge 1; SMILES [H+]
Reaction SMILES (left to right): O=C([O-])CCCC(=O)C(=O)[O-].CC(=O)SCCNC(=O)CCNC(=O)[C@H](O)C(C)(C)COP(=O)([O-])OP(=O)([O-])OC[C@H]1O[C@@H](N2C=NC3=C2N=CN=C3N)[C@H](O)[C@@H]1OP(=O)([O-])[O-].[H]O[H]>>O=C([O-])CCC[C@@](O)(CC(=O)[O-])C(=O)[O-].CC(C)(COP(=O)([O-])OP(=O)([O-])OC[C@H]1O[C@@H](N2C=NC3=C2N=CN=C3N)[C@H](O)[C@@H]1OP(=O)([O-])[O-])[C@@H](O)C(=O)NCCC(=O)NCCS.[H+]
Status: approved, chemically balanced.
Cross-references: MetaCyc R211-RXN; KEGG R08331

Enzymes curated in Swiss-Prot (5 proteins, 5 organisms):
- Methanocaldococcus jannaschii (strain ATCC 43067 / DSM 2661 / JAL-1 / JCM 10045 / NBRC 100440) (Methanococcus jannaschii): aksA, Homocitrate synthase AksA (Q57926; physiological direction left-to-right; experimental; PMID:9665716)
- Methanopyrus kandleri (strain AV19 / DSM 6324 / JCM 9639 / NBRC 100938): aksA, Homocitrate synthase AksA (Q8TW28; physiological direction left-to-right; by similarity)
- Methanosarcina acetivorans (strain ATCC 35395 / DSM 2834 / JCM 12185 / C2A): aksA, Homocitrate synthase AksA (Q8TKQ6; physiological direction left-to-right; by similarity)
- Methanosarcina mazei (strain ATCC BAA-159 / DSM 3647 / Goe1 / Go1 / JCM 11833 / OCM 88) (Methanosarcina frisia): aksA, Homocitrate synthase AksA (P58967; physiological direction left-to-right; by similarity)
- Methanothermobacter thermautotrophicus (strain ATCC 29096 / DSM 1053 / JCM 10044 / NBRC 100330 / Delta H) (Methanobacterium thermoautotrophicum): aksA, Homocitrate synthase AksA (O27667; physiological direction left-to-right; by similarity)

Literature: PMID:10940051, PMID:9665716
